Text mining of the figure suggests these Homo sapiens genes: TNF, 100187907, MAK, MKKS, CASP3
Text mining of the figure suggests these Mus musculus genes: Tnf, Rip, Mak, Mkks, Casp3, Caf, Ve

Caption: Tumor necrosis factor signaling pathway (Obtained from KEGG database) ().
Paper: Study on the mechanism of the Modified Ginseng-Schisandra Decoction (MGSD) in the treatment of recurrent respiratory tract infection (RRTI) based on network pharmacology. Qing-Ke Cui, et al. Transl Pediatr. 2021 Jun;10(6):1701-1711. PMC8261594, F6
Pathway figure: Study on the mechanism of the Modified Ginseng-Schisandra Decoction (MGSD) in the treatment of recurrent respiratory tract infection (RRTI) based on network pharmacology
